MNXR190328: reaction in the MetaNetX namespace

Reaction: 1-Phosphatidyl-1D-myo-inositol 3-phosphate + phosphate = 1-Phosphatidyl-1D-myo-inositol 3,5-bisphosphate + H2O
Mass and charge balanced.
EC numbers: 3.1.3.-

The same reaction in each source database:
- KEGG R12124: 1-Phosphatidyl-1D-myo-inositol 3,5-bisphosphate + H2O <=> 1-Phosphatidyl-1D-myo-inositol 3-phosphate + Orthophosphate
